One subsystem of iECIAI1_1343, a genome-scale metabolic model of Escherichia coli IAI1: 9 reactions and 10 genes.
The model file names no subsystems; reactions are grouped by the subsystem or pathway that their identifiers have in BiGG, VMH, KEGG or MetaCyc, so a group may be only a fragment of its pathway.

reaction | equation | compartment | EC | gene rule | PMID
Glycolaldehyde dehydrogenase | Glycolaldehyde + H2O + Nicotinamide adenine dinucleotide => Glycolate C2H3O3 + 2 H+ + Nicotinamide adenine dinucleotide - reduced | cytosol | 1.2.1.21 | aldA [ECIAI1_1410] | -
Methenyltetrahydrofolate cyclohydrolase | H2O + 5,10-Methenyltetrahydrofolate <=> 10-Formyltetrahydrofolate + H+ | cytosol | 3.5.4.9, 1.5.1.15 | folD [ECIAI1_0531] | -
Formyltetrahydrofolate deformylase | 10-Formyltetrahydrofolate + H2O => Formate + H+ + 5,6,7,8-Tetrahydrofolate | cytosol | 3.5.1.10 | purU [ECIAI1_1252] | -
Formate-tetrahydrofolate ligase | ATP C10H12N5O13P3 + Formate + 5,6,7,8-Tetrahydrofolate => 10-Formyltetrahydrofolate + ADP C10H12N5O10P2 + Phosphate | cytosol | 6.3.4.3 | - | -
Glycine Cleavage System | Glycine + Nicotinamide adenine dinucleotide + 5,6,7,8-Tetrahydrofolate => CO2 + 5,10-Methylenetetrahydrofolate + Nicotinamide adenine dinucleotide - reduced + Ammonium | cytosol | 1.4.4.2, 1.8.1.4, 2.1.2.10 | gcvH [ECIAI1_3023] and gcvP [ECIAI1_3022] and gcvT [ECIAI1_3024] and lpd [ECIAI1_0114] | -
Methylenetetrahydrofolate dehydrogenase (NADP) | 5,10-Methylenetetrahydrofolate + Nicotinamide adenine dinucleotide phosphate <=> H+ + 5,10-Methenyltetrahydrofolate + Nicotinamide adenine dinucleotide phosphate - reduced | cytosol | 1.5.1.5 | folD [ECIAI1_0531] | -
Tetrahydrofolate aminomethyltransferase | H2O + 5,10-Methenyltetrahydrofolate => 5-Formyltetrahydrofolate + H+ | cytosol | 2.1.2.10 | glyA [ECIAI1_2604] | -
Aminomethyltransferase | 5-Formyltetrahydrofolate + H+ => H2O + 5,10-Methenyltetrahydrofolate | cytosol | 2.1.2.10 | ygfA [ECIAI1_3031] | -
5,10-methylenetetrahydrofolate reductase (NADH) | 2 H+ + 5,10-Methylenetetrahydrofolate + Nicotinamide adenine dinucleotide - reduced => 5-Methyltetrahydrofolate + Nicotinamide adenine dinucleotide | cytosol | 1.5.1.20 | metF [ECIAI1_4150] | -

Subsystem: Folate Metabolism